Text mining of the figure suggests these Homo sapiens genes: NANOG, GNG4, PAX6, FGF4, SOX2, CCNF, LMNB1, PLK2, CCNB1, MYBL2, WNT5A, GLI1, RARB, ZIC1, FOXF2, ZIC3, GHRHR, CD93, TUB, CD47, LCK, PTPRC, C3AR1, FCER1G, SIRPA

Caption: Subnetworks (A–D) are examples of interesting conserved subnetworks discovered by the cross-species network search algorithm on differentially expressed genes between stem cells and differentiated cells. Each subnetwork represents a subgraph of mouse (left column) and human (right column) functional linkage networks, respectively. Nodes are genes and they are colored green if the gene is up-regulated in stem cells when compared to differentiated cells and red if down-regulated in stem cells relative to differentiated cells. The intensity of green or red color of the genes represents the normalized fold change of the expression. The edge thickness in the subnetworks represents the edge confidence based on the functional linkage networks. The subnetwork (A) shows a conserved subnetwork which contains important stem cell transcription factors. The subnetwork (B) highlights cell cycle related pathway genes. The subnetworks (C, D) are mixed subnetworks, as they contain both up-regulated and down-regulated genes. The genes are functionally related but their mode of function is antagonistic in nature.
Paper: A Scalable Approach for Discovering Conserved Active Subnetworks across Species. Raamesh Deshpande, et al. PLoS Comput Biol. 2010 Dec;6(12):e1001028. PMC3000367, Figure 5
Pathway figure: Scalable Approach for Discovering Conserved Active Subnetworks across Species
